Ortholog: UDP-N-acetylmuramoyl-L-alanyl-D-glutamate--2,6-diaminopimelate ligase
KEGG ortholog K01928
Symbol: murE
EC: 6.3.2.13

## Reactions catalysed
ATP + UDP-N-acetylmuramoyl-L-alanyl-D-glutamate + meso-2,6-Diaminoheptanedioate <=> ADP + Orthophosphate + UDP-N-acetylmuramoyl-L-alanyl-gamma-D-glutamyl-meso-2,6-diaminopimelate (R02788)

## Pathways
Lysine biosynthesis (map00300)
Peptidoglycan biosynthesis (map00550)
Metabolic pathways (map01100)

## Functional classification
KEGG Orthology (KO) > Brite Hierarchies > Protein families: metabolism > Peptidoglycan biosynthesis and degradation proteins
Enzymes > 6. Ligases > 6.3  Forming carbon-nitrogen bonds > 6.3.2  Acid-D-amino-acid ligases (peptide synthases) > 6.3.2.13  UDP-N-acetylmuramoyl-L-alanyl-D-glutamate---2,6-diaminopimelate ligase
Peptidoglycan biosynthesis and degradation proteins > Precursor biosynthesis > Amino acid ligase

## Genes in model organisms
Escherichia coli K-12 MG1655: murE
Bacillus subtilis subsp. subtilis 168: murE
Mycobacterium tuberculosis H37Rv: murE
Pseudomonas aeruginosa PAO1: murE
Synechocystis sp. PCC 6803: murE

## Cross-references
COG: COG0769
GO: 0008765

## References
Gordon E et al. Crystal structure of UDP-N-acetylmuramoyl-L-alanyl-D-glutamate: meso-diaminopimelate ligase from Escherichia coli. J Biol Chem 276:10999-1006 (2001) doi:10.1074/jbc.M009835200
Michaud C et al. Over-production, purification and properties of the uridine-diphosphate-N-acetylmuramoyl-L-alanyl-D-glutamate: meso-2,6-diaminopimelate ligase from Escherichia coli. Eur J Biochem 194:853-61 (1990) PMID:2269304
